Curated chemical-gene interactions, Comparative Toxicogenomics Database
Organism: Mus musculus

The compound results in increased activity of protein:
- Ahr (PMID 21908763)

The compound results in increased expression of mRNA:
- Cyp1a1 (PMID 21908763)

Interactions in context:
- [the compound results in increased activity of AHR protein] which results in increased expression of CYP1A1 mRNA (PMID 21908763)
- AHR protein affects the susceptibility to [the compound results in increased activity of CYP1A1 protein] (PMID 21908763)
- AHR protein affects the susceptibility to [the compound results in increased expression of CYP1A1 mRNA] (PMID 21908763)
- 3',4'-dimethoxyflavone inhibits the reaction [the compound results in increased activity of CYP1A1 protein] (PMID 21908763)
- 3',4'-dimethoxyflavone inhibits the reaction [the compound results in increased expression of CYP1A1 mRNA] (PMID 21908763)
- the compound results in increased expression of and results in increased activity of CYP1A1 protein (PMID 21908763)

Effects on cell and tissue processes:
- the compound inhibits the reaction [4-(methylnitrosamino)-1-(3-pyridyl)-1-butan-1-ol results in increased DNA modification], in Lung (PMID 27728767)
- the compound inhibits the reaction [4-(N-methyl-N-nitrosamino)-1-(3-pyridyl)-1-butanone results in increased DNA modification], in Lung (PMID 27728767)
- the compound inhibits the reaction [[4-(N-methyl-N-nitrosamino)-1-(3-pyridyl)-1-butanone results in increased DNA modification] which results in increased abundance of O-(6)-methylguanine], in Lung (PMID 27728767)
- the compound results in increased xenobiotic glucuronidation, in Urine (PMID 27728767)
- [the compound results in increased xenobiotic glucuronidation] which results in increased glucuronidation of 4-(methylnitrosamino)-1-(3-pyridyl)-1-butan-1-ol, in Urine (PMID 27728767)

Compound: 7,8-dihydromethysticin (MeSH C107882)
